NGB 2904
Rattus norvegicus, Comparative Toxicogenomics Database, MeSH C116818

Interactions in context:
- NGB 2904 inhibits the reaction [DRD3 protein promotes the reaction [Dopamine results in increased phosphorylation of MAPK1 protein]] (PMID 19217379)
- NGB 2904 inhibits the reaction [DRD3 protein promotes the reaction [Dopamine results in increased phosphorylation of MAPK3 protein]] (PMID 19217379)
